PAH (Homo sapiens): relations recorded in Comparative Toxicogenomics Database
This database curates links between chemicals and genes. Its gene-to-gene pairs are inferred by rule, often only because both genes are linked to the same chemical, so the cited papers may not show a direct effect.

PAH has its expression controlled by NOG [PMID 27188386].
PAH is affected by 17beta-estradiol [PMID 20106945, 32145629]; 2,3,7,8-tetrachlorodibenzodioxine [PMID 16443690, 18796159, 19770486, 20106945, 21215274, 21632981 and 3 more]; 3-methylcholanthrene [PMID 22579512]; Benzo[k]fluoranthene [PMID 22579512]; Indeno[1,2,3-cd]pyrene [PMID 22579512]; N-nitrosodiethylamine [PMID 12771043, 21527772]; O-methyleugenol [PMID 32234424]; aflatoxin B1 [PMID 19770486, 20106945, 27153756]; atazanavir sulfate [PMID 33819548]; azathioprine [PMID 22623647]; benzo[a]pyrene [PMID 19770486, 20106945, 21632981, 22316170, 22579512, 26238291 and 2 more]; benzo[a]pyrene diol epoxide I [PMID 26238291]; beta-naphthoflavone [PMID 19737606]; bisphenol A [PMID 30903817]; caffeine [PMID 35688186]; chenodeoxycholic acid [PMID 33819548]; chrysene [PMID 22579512]; copper(II) sulfate [PMID 19549813]; cyclosporin A [PMID 20106945, 21632981, 25562108, 33819548]; deoxycholic acid [PMID 33819548]; dibenz[a,h]anthracene [PMID 22579512]; dorsomorphin [PMID 27188386]; entinostat [PMID 26272509, 27188386]; glycochenodeoxycholic acid [PMID 33819548]; glycocholic acid [PMID 33819548].
PAH is affected by glycodeoxycholic acid [PMID 33819548]; kojic acid [PMID 16595896]; naphthalene [PMID 22579512]; nefazodone [PMID 33819548]; paracetamol [PMID 26690555, 29067470, 33819548]; perfluorononanoic acid [PMID 32588087]; perfluorooctanoic acid [PMID 25868421]; phenanthrene [PMID 22579512]; quercetin [PMID 21632981]; sodium arsenite [PMID 28589171, 29301061]; tartrazine [PMID 33819548]; tetraphene [PMID 22579512]; urethane [PMID 28818685]; valproic acid [PMID 15901671, 28001369, 29154799].